Candidate Homo sapiens genes, from OCR of the figure and alias matching: GPR4, CACUL1, PROKR1

Caption: A proposed model for the target and the mode of action of BML-190 in C. neoformans. cAMP from the cAMP/PKA pathway is important for chitosan regulation. The pathway can be induced by BML-190 acting through the G-protein-coupled receptor Gpr4. By analogy of BML-190 in the mammalian system, it is likely that it binds to Gpr4. The induction by BML-190 within this pathway also requires Gpa1, Cac1, and Pka1. Not shown are the potential interactions and cross talk with other signaling pathways, such as the cell integrity/PKC1/MPK1 pathway (). Pathway illustration adapted from the work of Kronstad et al. ().
Paper: The Aminoalkylindole BML-190 Negatively Regulates Chitosan Synthesis via the Cyclic AMP/Protein Kinase A1 Pathway in Cryptococcus neoformans. Brian T. Maybruck, et al. mBio. 2019 Nov-Dec;10(6):e02264-19. PMC6918072, FIG 11
Pathway figure: A proposed model for the target and the mode of action of BML-190 in C
